EC 1.3.1.101: 2,3-bis-O-geranylgeranyl-sn-glycerol 1-phosphate reductase [NAD(P)H]

Reaction catalysed:
- 2,3-bis-O-(phytanyl)-sn-glycerol 1-phosphate + 8 NADP(+) = 2,3-bis-O-(geranylgeranyl)-sn-glycerol 1-phosphate + 8 NADPH + 8 H(+)
- 2,3-bis-O-(phytanyl)-sn-glycerol 1-phosphate + 8 NAD(+) = 2,3-bis-O-(geranylgeranyl)-sn-glycerol 1-phosphate + 8 NADH + 8 H(+)
Other names: 2,3-digeranylgeranylglycerophospholipid reductase; DGGGPL reductase; digeranylgeranylglycerophospholipid reductase
Comments:
- The enzyme from the archaeon Thermoplasma acidophilum is involved in the biosynthesis of membrane lipids.
- In vivo the reaction occurs in the reverse direction with the formation of 2,3-bis-O-phytanyl-sn-glycerol 1-phosphate. cf. EC 1.3.7.11.
Class: Oxidoreductases (EC 1.-.-.-) > Acting on the CH-CH group of donors (EC 1.3.-.-) > With NAD(+) or NADP(+) as acceptor (EC 1.3.1.-)
Rhea reactions: 2,3-bis-O-(phytanyl)-sn-glycerol 1-phosphate + 8 NADP(+) = 2,3-bis-O-(geranylgeranyl)-sn-glycerol 1-phosphate + 8 NADPH + 8 H(+) (RHEA:36035); 2,3-bis-O-(phytanyl)-sn-glycerol 1-phosphate + 8 NAD(+) = 2,3-bis-O-(geranylgeranyl)-sn-glycerol 1-phosphate + 8 NADH + 8 H(+) (RHEA:36039)
Cofactors recorded on its proteins: FAD (3)
Pathways recorded on its proteins:
- Membrane lipid metabolism; glycerophospholipid metabolism (3)

Swiss-Prot proteins (3 in 3 organisms):
- Picrophilus torridus (strain ATCC 700027 / DSM 9790 / JCM 10055 / NBRC 100828 / KAW 2/3): PTO0896 (Q6L0M1)
- Thermoplasma acidophilum (strain ATCC 25905 / DSM 1728 / JCM 9062 / NBRC 15155 / AMRC-C165): Ta0516 (Q9HKS9)
- Thermoplasma volcanium (strain ATCC 51530 / DSM 4299 / JCM 9571 / NBRC 15438 / GSS1): TV1023 (Q979Y7)
